# CIITA
Organism: Homo sapiens
Identifier: P33076
Protein name: MHC class II transactivator

Regulation collected from pathway and interaction resources:
RFX5 (DNA-binding protein RFX5) activates CIITA [HINT, HPRD, Lit-BM-17, Wang; PMID 10938133, 12697811, 18437201, 9177217, 11003667, 26871568]
MAPK3 (Mitogen-activated protein kinase 3) activates (majority of sources) or inhibits CIITA [PhosphoSite, SIGNOR, iPTMnet; PMID 15210796, 17095509, 18245089, 20538595, 26181363]
HDAC2 (Histone deacetylase 2) inhibits CIITA [BioGRID, HINT, SIGNOR; PMID 17991736, 12697811, 19041327, 21216962]
SMARCA4 (SWI/SNF-related matrix-associated actin-dependent regulator of chromatin subfamily A member 4) inhibits CIITA [HINT, Wang; PMID 12077331, 16195385, 18500344]
KAT2B (Histone acetyltransferase KAT2B) activates CIITA [HINT, HPRD, HPRD-phos, Wang, iPTMnet; PMID 11046145, 28286521]
MAPK1 (Mitogen-activated protein kinase 1) activates (majority of sources) or inhibits CIITA [PhosphoSite, SIGNOR, iPTMnet; PMID 15210796, 18245089]
GSK3B (Glycogen synthase kinase-3 beta) activates CIITA [PhosphoSite, SIGNOR, iPTMnet; PMID 17991736]
PRKACA (cAMP-dependent protein kinase catalytic subunit alpha) inhibits CIITA [HPRD, HPRD-phos, PhosphoPoint, PhosphoSite, SIGNOR, iPTMnet, phosphoELM; PMID 11416140]
Signalling regulators without a cited paper, each acts on CIITA: CREBBP [iPTMnet]; PRKX, PRKY [HPRD, PhosphoSite, phosphoELM]
Signalling regulators without a cited paper, each inhibits CIITA: IFNA1 [Wang]
Signalling regulators without a cited paper, each activates CIITA: IFNG [Wang]
STAT1 (Signal transducer and activator of transcription 1-alpha/beta) induces transcription of CIITA [DoRothEA-A, ExTRI, FANTOM4, KEGG, NTNU.Curated, ORegAnno, PAZAR, ReMap, RegNetwork, SIGNOR, TFactS, TRED, TRRUST, DoRothEA confidence A; PMID 10202014, 10652022, 11397960, 11464288, 11981818, 12052885, 12847226, 15247301, 15297606, 17346795, 18601229, 19029990, 21576360, 8759739, 9491997, 9551976, 9858567]
IRF1 (Interferon regulatory factor 1) induces transcription of CIITA [ExTRI, FANTOM4, NTNU.Curated, TRRUST, DoRothEA confidence A; PMID 10202014, 10505975, 10557076, 10956389, 11464288, 11675374, 11981818, 12052885, 12493643, 14530341, 17346795, 17395590, 9916712]
PRDM1 (PR domain zinc finger protein 1) represses transcription of CIITA [ARACNe-GTEx, ExTRI, FANTOM4, GEREDB, SIGNOR, TRRUST, DoRothEA confidence A; PMID 11101876, 11279146, 12626569, 16765445, 16982896, 17300840, 21216962, 23789844]
IRF2 (Interferon regulatory factor 2) induces transcription of CIITA [ExTRI, FANTOM4, NTNU.Curated, SIGNOR, TRRUST, DoRothEA confidence A; PMID 10557076, 10956389, 11058120, 11464288, 12493643, 14530341]
EZH2 (Histone-lysine N-methyltransferase EZH2) represses transcription of CIITA [ExTRI, TRRUST; PMID 17911618, 21266852, 22563434]
PPARG (Peroxisome proliferator-activated receptor gamma) inhibits (majority of sources) or activates CIITA [ExTRI, GEREDB, NTNU.Curated, TRRUST, DoRothEA confidence D; PMID 11861426, 17611194, 19358337]
USF1 (Upstream stimulatory factor 1) induces transcription of CIITA [ExTRI, FANTOM4, GEREDB, RegNetwork, TRED, TRRUST, DoRothEA confidence A; PMID 10202014, 18601229, 9491997]
RFX1 (MHC class II regulatory factor RFX1) induces transcription of CIITA [ExTRI, NTNU.Curated, TRRUST, DoRothEA confidence D; PMID 1505960, 15461447]
SPI1 (Transcription factor PU.1) induces transcription of CIITA [ARACNe-GTEx, ENCODE-distal, ENCODE-proximal, ExTRI, FANTOM4, PAZAR, RegNetwork, TRED, DoRothEA confidence A; PMID 20363966, 22112519]
AR (Androgen receptor) regulates transcription of CIITA [HTRIdb; PMID 20610535]
ATF1 (Cyclic AMP-dependent transcription factor ATF-1) induces transcription of CIITA [ExTRI, FANTOM4, RegNetwork, TRED, DoRothEA confidence A; PMID 12391222]
CREB1 (Cyclic AMP-responsive element-binding protein 1) induces transcription of CIITA [ExTRI, FANTOM4, NTNU.Curated, RegNetwork, TRED, DoRothEA confidence A; PMID 16818750]
FOXP3 (Forkhead box protein P3) regulates transcription of CIITA [HTRIdb; PMID 20554955]
KLF4 (Krueppel-like factor 4) induces transcription of CIITA [ExTRI, NTNU.Curated; PMID 23733190]
MYCN (N-myc proto-oncogene protein) represses transcription of CIITA [TRRUST, DoRothEA confidence D; PMID 12107114]
STAT3 (Signal transducer and activator of transcription 3) induces transcription of CIITA [ExTRI, NTNU.Curated, ReMap, DoRothEA confidence D; PMID 12847226]
STAT6 (Signal transducer and activator of transcription 6) regulates transcription of CIITA [PAZAR; PMID 21828071]
Acetylation at Lys141 by KAT2B [HPRD; PMID 11046145]
Acetylation at Lys144 by KAT2B [HPRD; PMID 11046145]
Phosphorylation at Ser280 by MAPK1 [PhosphoSite, SIGNOR; PMID 15210796, 18245089]; MAPK3 [PhosphoSite, SIGNOR; PMID 17095509]
Phosphorylation at Ser288 by MAPK1 [PhosphoSite, SIGNOR; PMID 15210796, 18245089]; MAPK3 [PhosphoSite, SIGNOR; PMID 18245089]
Phosphorylation at Ser373 by GSK3B [PhosphoSite, SIGNOR; PMID 17991736]
Phosphorylation at Ser834 by PRKACA [HPRD, KEA, PhosphoSite, SIGNOR, phosphoELM; PMID 11416140]; PRKX [HPRD, PhosphoSite, phosphoELM]; PRKY [HPRD, PhosphoSite, phosphoELM]
Phosphorylation at Ser1050 by PRKACA [HPRD, KEA, PhosphoSite, SIGNOR, phosphoELM; PMID 11416140]; PRKX [HPRD, PhosphoSite, phosphoELM]; PRKY [HPRD, PhosphoSite, phosphoELM]
Binding partners, no direction known: XPO1 [BioGRID, HPRD; PMID 12517958]; ZXDC [HINT, HPRD, IntAct, SPIKE; PMID 16600381, 17493635]

Intercellular roles and location: intracellular, receptor, transmembrane